Enzyme: 6-carboxymethyl-5-methyl-4-hydroxypyridin-2-ol 3-C-methyltransferase
EC 2.1.1.400
Class: Transferases > Transferring one-carbon groups > Methyltransferases
Systematic name: S-adenosyl-L-methionine:6-carboxymethyl-5-methyl-4-hydroxypyridin-2-ol 3-C-methyltransferase
Also called: hcgC (gene name)

Reaction:
- S-adenosyl-L-methionine + 6-carboxymethyl-5-methyl-4-hydroxypyridin-2-ol = S-adenosyl-L-homocysteine + 6-carboxymethyl-3,5-dimethyl-4-hydroxypyridin-2-ol

Reactions in KEGG:
- S-Adenosyl-L-methionine + 6-Carboxymethyl-5-methyl-4-hydroxypyridin-2-ol <=> S-Adenosyl-L-homocysteine + 6-Carboxymethyl-3,5-dimethyl-4-hydroxypyridin-2-ol (R13499)

Substrates:
- S-adenosyl-L-methionine; 6-carboxymethyl-5-methyl-4-hydroxypyridin-2-ol

Products:
- S-adenosyl-L-homocysteine; 6-carboxymethyl-3,5-dimethyl-4-hydroxypyridin-2-ol

Comment:
- The enzyme, characterized from the archaeon Methanococcus maripaludis, participates in the biosynthesis of the iron-guanylylpyridinol (FeGP) cofactor of EC 1.12.98.2, 5,10-methenyltetrahydromethanopterin hydrogenase (also known as [Fe]-hydrogenase).

Orthologs:
- FeGP 6-carboxymethyl-5-methyl-4-hydroxypyridin-2-ol 3-C-methyltransferase (hcgC, K28008)

History:
- EC 2.1.1.400 created 2025

References:
- Fujishiro T et al. Identification of HcgC as a SAM-Dependent Pyridinol Methyltransferase in [Fe]-Hydrogenase Cofactor Biosynthesis. Angew Chem Int Ed Engl 55:9648-51 (2016) PMID:27391308
- Bai L et al. Towards artificial methanogenesis: biosynthesis of the [Fe]-hydrogenase cofactor and characterization of the semi-synthetic hydrogenase. Faraday Discuss 198:37-58 (2017) PMID:28294213
- Schaupp S et al. In Vitro Biosynthesis of the [Fe]-Hydrogenase Cofactor Verifies the Proposed Biosynthetic Precursors. Angew Chem Int Ed Engl 61:e202200994 (2022) PMID:35286742
